Enzyme: 8-oxo-dGDP phosphatase
EC 3.6.1.58
Class: Hydrolases > Acting on acid anhydrides > In phosphorus-containing anhydrides
Systematic name: 8-oxo-dGDP phosphohydrolase
Also called: NUDT5; MTH3 (gene name); NUDT18

[Reaction]
* (1) 8-oxo-dGDP + H2O = 8-oxo-dGMP + phosphate
* (2) 8-oxo-GDP + H2O = 8-oxo-GMP + phosphate

[Reactions in KEGG]
* 8-Oxo-dGDP + H2O <=> 8-Oxo-dGMP + Orthophosphate (R09877)
* 8-Oxo-GDP + H2O <=> 8-Oxo-GMP + Orthophosphate (R12595)

[Substrates]
* 8-oxo-dGDP; H2O; 8-oxo-GDP

[Products]
* 8-oxo-dGMP; phosphate; 8-oxo-GMP

[Comment]
* The enzyme catalyses the hydrolysis of both 8-oxo-dGDP and 8-oxo-GDP thereby preventing translational errors caused by oxidative damage. The preferred in vivo substrate is not known. The enzyme does not degrade 8-oxo-dGTP and 8-oxo-GTP to the monophosphates (cf. EC 3.6.1.55, 8-oxo-dGTP diphosphatase) [1,2]. Ribonucleotide diphosphates and deoxyribonucleotide diphosphates are hydrolysed with broad specificity. The bifunctional enzyme NUDT5 also hydrolyses ADP-ribose to AMP and D-ribose 5-phosphate (cf. EC 3.6.1.13, ADP-ribose diphosphatase) [4]. The human enzyme NUDT18 also hydrolyses 8-oxo-dADP and 2-hydroxy-dADP, the latter at a slower rate [6].

[Orthologs]
* 8-oxo-dGDP phosphatase (K01554)
* 8-oxo-dGDP phosphatase (NUDT18, MTH3, K17817): human NUDT18
* ADP-ribose diphosphatase / 8-oxo-dGDP phosphatase / ADP-D-ribose pyrophosphorylase (NUDT5, K13987): human NUDT5

[History]
* EC 3.6.1.58 created 2012

[References]
* Ishibashi T et al. Mammalian enzymes for preventing transcriptional errors caused by oxidative damage. Nucleic Acids Res 33:3779-84 (2005) PMID:16002790
* Ishibashi T et al. A novel mechanism for preventing mutations caused by oxidation of guanine nucleotides. EMBO Rep 4:479-83 (2003) PMID:12717453
* Kamiya H et al. NUDT5 hydrolyzes oxidized deoxyribonucleoside diphosphates with broad substrate specificity. DNA Repair (Amst) 8:1250-4 (2009) PMID:19699693
* Ito R et al. Cleavage of oxidized guanine nucleotide and ADP sugar by human NUDT5 protein. J Biochem 149:731-8 (2011) PMID:21389046
* Zha M et al. Crystal structures of human NUDT5 reveal insights into the structural basis of the substrate specificity. J Mol Biol 364:1021-33 (2006) PMID:17052728
* Takagi Y et al. Human MTH3 (NUDT18) protein hydrolyzes oxidized forms of guanosine and deoxyguanosine diphosphates: comparison with MTH1 and MTH2. J Biol Chem 287:21541-9 (2012) PMID:22556419
